Relations of Homo sapiens USP36 in Comparative Toxicogenomics Database, through Pathway Commons
Gene-to-gene relations here were derived automatically, often by joining two papers through a shared chemical. They need not mean that one gene acts on the other.

USP36 has its state changed by OGA.
USP36 is affected by (-)-epigallocatechin 3-gallate [PMID 22079256]; 17beta-estradiol [PMID 23019147, 31614463]; Aflatoxin B2 alpha [PMID 30157460]; Arsenic [PMID 25304211, 32525701]; FR900359 [PMID 37730182]; N(alpha)-methyl-L-tryptophan [PMID 31054353]; Zinc deficiency [PMID 18593933]; aflatoxin B1 [PMID 30157460]; all-trans-retinoic acid [PMID 33167477]; alpha phellandrene [PMID 25075043]; amphotericin B [PMID 20849824]; benzo[e]pyrene [PMID 30157460]; caffeine [PMID 35688186]; cisplatin [PMID 20849824, 27392435, 27594783]; cobalt dichloride [PMID 19376846]; coumarin [PMID 35688186]; crocidolite asbestos [PMID 18687144]; cyclophosphamide [PMID 20849824]; cyclosporin A [PMID 20106945, 25562108]; dicrotophos [PMID 28302478]; dimethylarsinous acid [PMID 23487506]; enzyme inhibitor [PMID 23301498]; geldanamycin [PMID 26705709]; leflunomide [PMID 28988120]; melphalan [PMID 22363485].
USP36 is affected by methapyrilene [PMID 30157460]; methylmercury chloride [PMID 28001369]; perfluorononanoic acid [PMID 32588087]; potassium chromate [PMID 22079256]; ribonucleotide; sunitinib [PMID 31533062]; temozolomide [PMID 31758290]; thapsigargin [PMID 22378314]; tunicamycin [PMID 22378314]; valproic acid [PMID 25979313]; vorinostat [PMID 27188386].